itaconate biosynthesis II

Organisms with evidence: Mycosarcoma maydis
Source: MetaCyc
The source copy stores no step order; order and directions below are inferred from shared metabolites.

Identifier: PWY-8018
Pathway class: Itaconate Biosynthesis
Expected taxonomic range: Fungi
Key reactions: trans-aconitate decarboxylase

Steps:
1. cis-aconitate => cis-aconitate [out] (TRANS-RXN-375)
   enzyme: cis-aconitate transporter, gene not recorded
2. cis-aconitate <=> trans-aconitate (EC 5.3.3.7; ACONITATE-DELTA-ISOMERASE-RXN)
   enzyme: aconitate-Δ-isomerase [Ustilago maydis], encoded by ADI1 (UMAG_11778); located in cytosol
3. trans-aconitate + H+ => itaconate + CO2 (EC 4.1.1.113; RXN-19902)
   enzyme: trans-aconitate decarboxylase [Ustilago maydis], encoded by TAD1 (UMAG_05076); located in cytosol

Genes (2): ADI1, TAD1
